A compound

Properties:
Formula: C17H16O6
Exact mass: 316.0947
Mol weight: 316.30

Classification:
Lipids > PK  Polyketides > PK12 Flavonoids > PK1205 Isoflavonoids

The compound described above: Homoferreirin
KEGG compound C10457

Cross-references:
CAS: 482-01-9
PubChem: 12640
LIPIDMAPS: LMPK12050502
KNApSAcK: C00002535
NIKKAJI: J91.457F
